MNXR177199: RXN-8362.c

Reaction: tetrathionate (MNXM1781) = trithionate (MNXM1871) + elemental sulfur (MNXM2820)
Not balanced or not checked.

The same reaction in each source database:
- ModelSEED rxn24858 (RXN-8362.c): Tetrathionate = Trithionate + Elemental-Sulfur
